# Semaglutide (USAN/INN)
KEGG drug D10025
Also called: Semaglutide (genetical recombination) (JAN); Ozempic (TN)

[Properties]
Formula: C187H291N45O59
Exact mass: 4111.1154
Mol weight: 4113.58
Type: Peptide Modified peptide
Sequence: HXEGTFTSDV SSYLEGQAAK EFIAWLVRGR G

[Efficacy]
Antidiabetic, Glucagon-like peptide 1 (GLP-1) receptor agonist

[Diseases]
Type 2 diabetes mellitus

[Targets]
GLP1R

[Pathways of the targets]
Neuroactive ligand-receptor interaction (hsa04080)
Insulin secretion (hsa04911)

[Class]
Antidiabetic agent
DG02044  Hypoglycemic agent
DG01493  GLP-1 receptor agonist

[Classification]
Anatomical Therapeutic Chemical (ATC) classification > A ALIMENTARY TRACT AND METABOLISM > A10 DRUGS USED IN DIABETES > A10B BLOOD GLUCOSE LOWERING DRUGS, EXCL. INSULINS > A10BJ Glucagon-like peptide-1 (GLP-1) analogues > A10BJ06 Semaglutide
USP drug classification > Anti-Obesity Agents > Semaglutide
USP drug classification > Blood Glucose Regulators > Antidiabetic Agents > GLP-1 Receptor Agonist > Semaglutide
USP drug classification > Kidney Agents > GLP-1 Receptor Agonist > Semaglutide
Therapeutic category of drugs in Japan > 2  Agents affecting individual organs > 24  Hormones > 249  Miscellaneous > 2499  Others
Drug groups > Antidiabetic agent > DG02044  Hypoglycemic agent > DG01493  GLP-1 receptor agonist
Drug classes > Antidiabetic agent > DG01493  GLP-1 receptor agonist
Drug classes > Antidiabetic agent > DG02044  Hypoglycemic agent
Target-based classification of drugs > G Protein-coupled receptors > Secretin receptor family > Glucagon > GLP1R
New drug approvals in the USA [br08319.html] > New molecular entities and new therapeutic biological products
New drug approvals in Europe [br08329.html] > European public assessment reports (EPAR) authorised medicine
New drug approvals in Japan [br08318.html] > Drugs with new active ingredients
New drug approvals in the USA, Europe and Japan [br08328.html] > Approval dates by FDA, EMA and PMDA

[Comment]
Therapeutic category: 2499
ATC code: A10BJ06
Product: D10025<JP/US>
Product (mixture): D13245<JP>

[Cross-references]
CAS: 910463-68-2
PubChem: 172232422
ChEBI: 167574
